Psmg2 (MGI:MGI:1922901)
Organism: Mus musculus
Type: Gene Ontology causal activity model

Annotated activities:
- Psmg2 acts causally upstream of or within negative regulation of apoptotic process [direct assay: PMID 12147697]
- Psmg2 acts causally upstream of or within mitotic spindle assembly checkpoint signaling [direct assay: PMID 12147697]
- Psmg2 acts causally upstream of or within regulation of cell cycle [direct assay: PMID 12147697]
Other statements:
- Psmg2 (located in nucleus) [direct assay: PMID 12147697]